SynGO synapse annotation of Fbxl20
Organism: Mus musculus
Type: Gene Ontology causal activity model
Rationale: Fig 5: The frequency of mEPSC was significantly increased in SCR-KO cultured neurons. mEPSC amplitude was not affected suggesting presynaptic role. Fig 6F,G: The frequency of mEPSC was significantly increased in SCR-KO CA1 neurons in hippocampal slice preparations . mEPSC amplitude was not affected suggesting presynaptic role. Fig 6B,C: Fbxl20/SCRAPPER Tunes Synaptic Transmission via Regulation of RIM: RIM KD in SCR-KO restores mEPSC frequency to WT levels.. Experimental description: M&M: Primary cultured neurons from SCR-KO **mice** were prepared with P1- P3 mice.

Annotated activities:
1. activity of Fbxl20 [cell-based assay, knockout, patch-clamp recording: PMID 17803915]
   part of: regulation of synaptic vesicle exocytosis (occurs in Schaffer collateral - CA1 synapse) [PMID 17803915]

Gene products: Fbxl20